Serpinh1: innate immunity interactions
Curated in InnateDB. Organism: Mus musculus.

Arg2 physically associates with Serpinh1 (physical association; Arg2 DNA). fluorescence microscopy, lung, PMID 12679322
Eed physically associates with Serpinh1 (physical association). coimmunoprecipitation, stem cell, embryo, PMID 24457600